1-deoxy-D-xylulose 5-phosphate biosynthesis in Microcystis aeruginosa (strain NIES-843 / IAM M-2473)

Class: Metabolic intermediate biosynthesis

Sub-pathway: 1-deoxy-D-xylulose 5-phosphate from D-glyceraldehyde 3-phosphate and pyruvate
Step 1 of 1: 1-deoxy-D-xylulose-5-phosphate synthase, gene dxs (MAE_62650), UniProt B0JL88, EC 2.2.1.7
  D-glyceraldehyde 3-phosphate + pyruvate + H(+) = 1-deoxy-D-xylulose 5-phosphate + CO2 [RHEA:12605]
  Cofactors: Mg(2+), thiamine diphosphate
  Function: Catalyzes the acyloin condensation reaction between C atoms 2 and 3 of pyruvate and glyceraldehyde 3-phosphate to yield 1-deoxy-D-xylulose-5-phosphate (DXP).
  Evidence for the pathway: by sequence model
